Rurioctocog alfa pegol (genetical recombination) (JAN)
KEGG drug D10760

[Properties]
Formula: C12257H17863N3220O3552S83
Exact mass: 269644.2955
Mol weight: 269812.93
Type: Peptide
Sequence: (Heavy chain) ATRRYYLGAV ELSWDYMQSD LGELPVDARF PPRVPKSFPF NTSVVYKKTL FVEFTDHLFN IAKPRPPWMG LLGPTIQAEV YDTVVITLKN MASHPVSLHA VGVSYWKASE GAEYDDQTSQ REKEDDKVFP GGSHTYVWQV LKENGPMASD PLCLTYSLYS HVDLVKDLNS GLIGALLVCR EGSLAKEKTQ TLHKFILLFA VFDEGKSWHS ETKNSLMQDR DAASARAWPK MHTVNGYVNR SLPGLIGCHR KSVYWHVIGM GTTPEVHSIF LEGHTFLVRN HRQASLEISP ITFLTAQTLL MDLGQFLLFC HISSHQHDGM EAYVKVDSCP EEPQLRMKNN EEAEDYDDDL TDSEMDVVRF DDDNSPSFIQ IRSVAKKHPK TWVHYIAAEE EDWDYAPLVL APDDRSYKSQ YLNNGPQRIG RKYKKVRFMA YTDETFKTRE AIQHESGILG PLLYGEVGDT LLIIFKNQAS RPYNIYPHGI TDVRPLYSRR LPKGVKHLKD FPILPGEIFK YKWTVTVEDG PTKSDPRCLT RYYSSFVNME RDLASGLIGP LLICYKESVD QRGNQIMSDK RNVILFSVFD ENRSWYLTEN IQRFLPNPAG VQLEDPEFQA SNIMHSINGY VFDSLQLSVC LHEVAYWYIL SIGAQTDFLS VFFSGYTFKH KMVYEDTLTL FPFSGETVFM SMENPGLWIL GCHNSDFRNR GMTALLKVSS CDKNTGDYYE DSYEDISAYL LSKNNAIEPR SFSQNSRHPS TRQKQFNATT IPENDIEKTD PWFAHRTPMP KIQNVSSSDL LMLLRQSPTP HGLSLSDLQE AKYETFSDDP SPGAIDSNNS LSEMTHFRPQ LHHSGDMVFT PESGLQLRLN EKLGTTAATE LKKLDFKVSS TSNNLISTIP SDNLAAGTDN TSSLGPPSMP VHYDSQLDTT LFGKKSSPLT ESGGPLSLSE ENNDSKLLES GLMNSQESSW GKNVSSTESG RLFKGKRAHG PALLTKDNAL FKVSISLLKT NKTSNNSATN RKTHIDGPSL LIENSPSVWQ NILESDTEFK KVTPLIHDRM LMDKNATALR LNHMSNKTTS SKNMEMVQQK KEGPIPPDAQ NPDMSFFKML FLPESARWIQ RTHGKNSLNS GQGPSPKQLV SLGPEKSVEG QNFLSEKNKV VVGKGEFTKD VGLKEMVFPS SRNLFLTNLD NLHENNTHNQ EKKIQEEIEK KETLIQENVV LPQIHTVTGT KNFMKNLFLL STRQNVEGSY DGAYAPVLQD FRSLNDSTNR TKKHTAHFSK KGEEENLEGL GNQTKQIVEK YACTTRISPN TSQQNFVTQR SKRALKQFRL PLEETELEKR IIVDDTSTQW SKNMKHLTPS TLTQIDYNEK EKGAITQSPL SDCLTRSHSI PQANRSPLPI AKVSSFPSIR PIYLTRVLFQ DNSSHLPAAS YRKKDSGVQE SSHFLQGAKK NNLSLAILTL EMTGDQREVG SLGTSATNSV TYKKVENTVL PKPDLPKTSG KVELLPKVHI YQKDLFPTET SNGSPGHLDL VEGSLLQGTE GAIKWNEANR PGKVPFLRVA TESSAKTPSK LLDPLAWDNH YGTQIPKEEW KSQEKSPEKT AFKKKDTILS LNACESNHAI AAINEGQNKP EIEVTWAKQG RTERLCSQNP PVLKRHQR (Light chain) EITRTTLQSD QEEIDYDDTI SVEMKKEDFD IYDEDENQSP RSFQKKTRHY FIAAVERLWD YGMSSSPHVL RNRAQSGSVP QFKKVVFQEF TDGSFTQPLY RGELNEHLGL LGPYIRAEVE DNIMVTFRNQ ASRPYSFYSS LISYEEDQRQ GAEPRKNFVK PNETKTYFWK VQHHMAPTKD EFDCKAWAYF SDVDLEKDVH SGLIGPLLVC HTNTLNPAHG RQVTVQEFAL FFTIFDETKS WYFTENMERN CRAPCNIQME DPTFKENYRF HAINGYIMDT LPGLVMAQDQ RIRWYLLSMG SNENIHSIHF SGHVFTVRKK EEYKMALYNL YPGVFETVEM LPSKAGIWRV ECLIGEHLHA GMSTLFLVYS NKCQTPLGMA SGHIRDFQIT ASGQYGQWAP KLARLHYSGS INAWSTKEPF SWIKVDLLAP MIIHGIKTQG ARQKFSSLYI SQFIIMYSLD GKKWQTYRGN STGTLMVFFG NVDSSGIKHN IFNPPIIARY IRLHPTHYSI RSTLRMELMG CDLNSCSMPL GMESKAISDA QITASSYFTN MFATWSPSKA RLHLQGRSNA WRPQVNNPKE WLQVDFQKTM KVTGVTTQGV KSLLTSMYVK EFLISSSQDG HQWTLFFQNG KVKVFQGNQD SFTPVVNSLD PPLLTRYLRI HPQSWVHQIA LRMEVLGCEA QDLY (Disulfide bridge: H153-H179, H248-H329, H528-H554, H630-H711, L184-L210, L251-L255, L373-L521, L526-L678)

[Efficacy]
Bleeding suppressant, Replenisher (coagulation factor), Blood coagulation factor X activator

[Targets]
F8* [HSA_VAR:2157v1]

[Pathways of the targets]
Complement and coagulation cascades (hsa04610)

[Networks]
Coagulation cascade (nt06514)

[Class]
Blood modifier agent
DG02016  Hemostatics
DG02014  Blood coagulation accelerant
DG02013  Blood coagulation factor

[Classification]
Anatomical Therapeutic Chemical (ATC) classification > B BLOOD AND BLOOD FORMING ORGANS > B02 ANTIHEMORRHAGICS > B02B VITAMIN K AND OTHER HEMOSTATICS > B02BD Blood coagulation factors > B02BD02 Coagulation factor VIII
Therapeutic category of drugs in Japan > 6  Agents against pathologic organisms and parasites > 63  Biological preparations > 634  Human blood preparations > 6349  Others
Drug groups > Blood modifier agent > DG02016  Hemostatics > DG02014  Blood coagulation accelerant > DG02013  Blood coagulation factor > DG00170  Blood coagulation factor VIII
Target-based classification of drugs > Not elsewhere classified > Organismal systems > Complement and coagulation > F8* [HSA_VAR:2157v1]
New drug approvals in Europe [br08329.html] > European public assessment reports (EPAR) authorised medicine
New drug approvals in Japan [br08318.html] > Drugs with new active ingredients

[Comment]
Therapeutic category: 6349
ATC code: B02BD02
Chemical structure group: DG00170
Product (DG00170): D08798<JP> D05409<JP> D10227<JP> D10539<JP> D10758<JP> D10759<JP> D10760<JP> D10771<JP> D10818<JP> D10831<JP> D10842<JP> D12441<JP>

[Cross-references]
CAS: 1417412-83-9
PubChem: 295369350
